A KEGG ortholog group

[Reactions catalysed]
2 2-Acetylphloroglucinol <=> 2,4-Diacetylphloroglucinol + Phloroglucinol (R12087)

[Functional classification]
KEGG Orthology (KO) > Not Included in Pathway or Brite > Unclassified: metabolism > Enzymes with EC numbers
Enzymes > 2. Transferases > 2.3  Acyltransferases > 2.3.1  Transferring groups other than aminoacyl groups > 2.3.1.272  this ortholog

This ortholog is 2-acetylphloroglucinol acetyltransferase.
KEGG ortholog K22838
Symbol: phlA
EC: 2.3.1.272

[Cross-references]
COG: COG3425

[References]
Hayashi A et al. Molecular and catalytic properties of monoacetylphloroglucinol acetyltransferase from Pseudomonas sp. YGJ3. Biosci Biotechnol Biochem 76:559-66 (2012) doi:10.1271/bbb.110860
